Organism: Homo sapiens
Source: miRTarBase
Content: experimentally tested microRNA to target interactions; genes are those of the organism named

Repressed targets with strong evidence (59):
- ABL1 (ABL proto-oncogene 1, non-receptor tyrosine kinase): Luciferase reporter assay, qRT-PCR; PMID 23287430
- ATF1 (activating transcription factor 1): Luciferase reporter assay, qRT-PCR, Western blot (site UGUUUAC, ACACACG); PMID 28259977
- ATG5 (autophagy related 5): Luciferase reporter assay, Western blotting, Microarray, Immunofluorescence, qRT-PCR (site AACGAAAAUUUCCUAUGUUUACA); Luciferase reporter assay, Western blotting, Microarray, Immunofluorescence, qRT-PCR (site CGUCGACGUUUGUAGG); PMID 34203465, 34253689
- AVEN (apoptosis and caspase activation inhibitor): Luciferase reporter assay; PMID 23445407
- BCL11A (BCL11 transcription factor A): Luciferase reporter assay, Western blot (site GUACAAUUUUCCCAGUUUACAG, GUAACAUUUUCCCAAGCCGAUG); PMID 23758992
- BCL9 (BCL9 transcription coactivator): Immunofluorescence, Immunohistochemistry, In situ hybridization, Luciferase reporter assay, qRT-PCR, Western blot (site GCACCGUUCUCUGUAUGUUUACG, GCACCGUUCUCUGUA-------G); PMID 24599134
- BDNF (brain derived neurotrophic factor): Luciferase reporter assay (site GAACCAAAACAUUCCGUUUACAU); PMID 18632683
- BECN1 (beclin 1): Luciferase reporter assay, Reporter assay;Other; Luciferase reporter assay (site auauuaaacaguacauguuuaca, auauuaaacaguacaugaaauga); Luciferase reporter assay (site auauuaaacaguacauguuuaca); Luciferase reporter assay, Other, Reporter assay;Other, HITS-CLIP, westernblotting, qrt-pcr, microarray (site AUAUUAAACAGUACAUGUUUCAC); Luciferase reporter assay, qRT-PCR, Western blot (site UGUUUAC); PMID 19535919, 26463633, 26488467, 34203465, 26708607
- CBX3 (chromobox 3): Luciferase reporter assay, qRT-PCR, Western blot; PMID 26333808
- CCNE2 (cyclin E2): qRT-PCR, Western blot (site UGUUUAC); Flow, Immunohistochemistry, Luciferase reporter assay, qRT-PCR (site UGUUUACA); Luciferase reporter assay, Western blotting, Immunoprecipitaion (IP), Immunohistochemistry (IHC) (site UUAAAUUUAAACUUGUUUACA); Luciferase reporter assay, Western blotting, qRT-PCR, Flow cytometry (site AGAAACAGCAGGACUUGUUUACA, AAUUAAAUUUAAACUUGUUUACA); PMID 26555189, 27431942, 34128973, 34589618
- CD99 (CD99 molecule (Xg blood group)): Luciferase reporter assay, qRT-PCR, Western blot; PMID 22986530
- CDH1 (cadherin 1): In situ hybridization, qRT-PCR, Western blot; PMID 24812123
- DNMT1 (DNA methyltransferase 1): Luciferase reporter assay, Western blot; PMID 28222434
- DTL (denticleless E3 ubiquitin protein ligase adapter): Flow, Luciferase reporter assay, qRT-PCR, Western blot (site TTACTAGAGGAAGATGTTTTAT, TCTGCCAGTAACGCTGTTTATC); PMID 22287560
- ERG (ETS transcription factor ERG): Luciferase reporter assay, Microarray, qRT-PCR, Western blot (site cucuguaugcuuaauguuuacaau, cucugua-ugcuuaaugguuccaau); PMID 23728339
- ESR2 (estrogen receptor 2): Luciferase reporter assay, Microarray, Next Generation Sequencing (NGS), Western blot; PMID 24525454
- EYA2 (EYA transcriptional coactivator and phosphatase 2): Luciferase reporter assay, qRT-PCR, Western blot (site AAAACCACGUUUACAUUUUG); Luciferase reporter assay (site GTTTAC); PMID 24508260, 26837415
- FOXD1 (forkhead box D1): Luciferase reporter assay; Luciferase reporter assay, westernblotting, qrt-pcr, rna-seq; PMID 23445407, 31602254
- FOXL2 (forkhead box L2): Luciferase reporter assay, Western blot; PMID 25621074
- HNF4G (hepatocyte nuclear factor 4 gamma): Luciferase reporter assay, qRT-PCR, Western blot; PMID 25800782
- HSPA5 (heat shock protein family A (Hsp70) member 5): Luciferase reporter assay, qRT-PCR, Western blot (site AUAGCCUAAGCGGCUGUUUACU); Luciferase reporter assay, qRT-PCR, Western blot, rna-seq; Luciferase reporter assay, Western blotting, qRT-PCR (site AGCCCAAGUGGCUGUUUACU); PMID 24612558, 26301516, 33023006, 34717640
- IL21R (interleukin 21 receptor): Luciferase reporter assay; PMID 27006279
- ITGB3 (integrin subunit beta 3): Luciferase reporter assay, Western blot (site GAGUCCCUGCCAUCAUGUUUACA, GAGUCCCUGCCAUCAUGGCAACA); PMID 27576787
- JAK1 (Janus kinase 1): Luciferase reporter assay, qRT-PCR (site ACUCUAUAUGCACUUUGUUUACU); PMID 38891028
- KLF9 (KLF transcription factor 9): Luciferase reporter assay, Microarray, qRT-PCR; PMID 25810374
- LOX (lysyl oxidase): Western blot, Luciferase reporter assay, Immunohistochemistry (site TGTTTAC); PMID 25488748
- MAPK8 (mitogen-activated protein kinase 8): Luciferase reporter assay, Western blotting, qRT-PCR (site CAAGUGUAUGUUAACUGUUUACA); PMID 35001794
- MBNL1 (muscleblind like splicing regulator 1): Luciferase reporter assay (site GUUUACA, CAAUCUAATAAC); PMID 26840300
- MBNL2 (muscleblind like splicing regulator 2): Luciferase reporter assay (site UGUUUAC, TUUUUUC); PMID 26840300
- MBNL3 (muscleblind like splicing regulator 3): Luciferase reporter assay (site UGUUUAUA, GUUUUGU); PMID 26840300
- MTDH (metadherin): Luciferase reporter assay, Western blot (site ACAACAGUGCCC UGUUUACA, GGAACAUGGCAGUAUGUUUACA); Luciferase reporter assay; PMID 23851509, 26884832
- NCAM1 (neural cell adhesion molecule 1): Luciferase reporter assay, qRT-PCR, Western blot (site ACUUUGUUUUCCAGUGUUUACA, UUACAAAACAUGAUUGUUUACA); PMID 26255203
- NDUFA13 (NADH:ubiquinone oxidoreductase subunit A13): Luciferase reporter assay, qRT-PCR, Western blot, Immunohistochemical analysis; PMID 26589417
- NEDD4L (NEDD4 like E3 ubiquitin protein ligase): Luciferase reporter assay, Microarray, qRT-PCR; PMID 25810374
- NEUROD1 (neuronal differentiation 1): Western blot; PMID 23338554
- NOTCH1 (notch receptor 1): Luciferase reporter assay, Microarray; Luciferase reporter assay, qRT-PCR, Western blot (site AUAAAAUAGAGUGUAGUUUACAG, AUAAAAUAGAGUGUATUTUCCAG); PMID 17150773, 24029422
- NT5E (5'-nucleotidase ecto): Luciferase reporter assay, qRT-PCR, Western blot (site UGUUUAC, UGUAAUG); PMID 28158983
- PIK3CD (phosphatidylinositol-4,5-bisphosphate 3-kinase catalytic subunit delta): Luciferase reporter assay, qRT-PCR, Western blot (site acauggcugccuuuuguuuaca, acauggcugccuuuugaaaaca); PMID 23486085
- PIK3R2 (phosphoinositide-3-kinase regulatory subunit 2): Western blot; PMID 27895663
- PRDM1 (PR/SET domain 1): Luciferase reporter assay; PMID 23348703
- PRRT2 (proline rich transmembrane protein 2): Luciferase reporter assay, qRT-PCR, Western blot; PMID 28192116
- RAB38 (RAB38, member RAS oncogene family): Luciferase reporter assay, Microarray, qRT-PCR; PMID 25810374
- RPA1 (replication protein A1): Flow, Immunohistochemistry, Luciferase reporter assay, qRT-PCR, Western blot; PMID 27208176
- RUNX2 (RUNX family transcription factor 2): Reporter assay;Western blot; Luciferase reporter assay, qRT-PCR, Western blot; Luciferase reporter assay, qRT-PCR, Western blot (site aaucgagcuucagauuguuuacu, aaagggcuuuuuuaaguuuaca); Western blot; Reporter assay;Western blot, Luciferase reporter assay, qRT-PCR, Western blot, rna-seq; PMID 21767385, 25264196, 26449831, 26708080, 31506771
- SEPTIN7 (septin 7): Luciferase reporter assay; PMID 23383034, 26472042
- SKP2 (S-phase kinase associated protein 2): Luciferase reporter assay, Microarray, qRT-PCR; PMID 25810374
- SMAD1 (SMAD family member 1): Luciferase reporter assay, Western blot (site gcaagaacccuuucaguuuacau, agcaguuuuuauggaguuuacag); PMID 22253433
- SNAI1 (snail family transcriptional repressor 1): Luciferase reporter assay, qRT-PCR, Western blot (site GCCUGGGAGGAAGAUGUUUACA); Immunohistochemistry, Luciferase reporter assay, QRTPCR, Western blot (site GAAGGUCAGCUCCUACAAAUGU); Immunofluorescence, Luciferase reporter assay, Microarray, qRT-PCR, Western blot (site GGCCUGGGAGGAAGAUGUUUACA, GGCCUGGGAGGAAGAUGAAGCCA); Luciferase reporter assay, Western blot (site AAGAUGUUUACA, AAGAGTGGGCAC); Flow, qRT-PCR, Western blot; Luciferase reporter assay, qRT-PCR, Western blot, Immunohistochemistry, QRTPCR, Immunofluorescence, Microarray; PMID 21633953, 24954667, 23831330, 28222434, 27212164, 31772711
- SOX4 (SRY-box transcription factor 4): Luciferase reporter assay, Western blot, qRT-PCR; PMID 25201727
- STAT3 (signal transducer and activator of transcription 3): Luciferase reporter assay, qRT-PCR (site CCUGCCCGCUUCCUGUCCACUGCCC); PMID 38891028
- TAB3 (TGF-beta activated kinase 1 (MAP3K7) binding protein 3): ELISA, Luciferase reporter assay, qRT-PCR, Western blot; PMID 26555189
- TET1 (tet methylcytosine dioxygenase 1): Luciferase reporter assay, Western blot; PMID 28294974
- TNRC6A (trinucleotide repeat containing adaptor 6A): Luciferase reporter assay; Luciferase reporter assay, Other, PAR-CLIP; PMID 19767416, 19185580
- TP53 (tumor protein p53): Luciferase reporter assay, qRT-PCR, Western blot; PMID 24029422
- TRAF3IP2 (TRAF3 interacting protein 2): Luciferase reporter assay, qRT-PCR, Western blot; PMID 26376209
- TUBB4B (tubulin beta 4B class IVb): Western blot; PMID 23338554
- UBE3C (ubiquitin protein ligase E3C): Luciferase reporter assay (site UGUUUAC, CACCCGU); PMID 27003255
- VCAN (versican): Luciferase reporter assay, Western blotting, qRT-PCR (site U GGUUUUGUUGAGG-UGUUUACA); PMID 37032373
- VIM (vimentin): Luciferase reporter assay, Microarray, qRT-PCR, Western blot (site CAAGAUUUAGAAAAAAGUUUACAACAUAAUCUAGUUUACAGA); PMID 24447545

Weak evidence from CLASH, PMID 23622248 (37):
- RPS17 (ribosomal protein S17)
- ANAPC5 (anaphase promoting complex subunit 5)
- LRRN1 (leucine rich repeat neuronal 1)
- XPOT (exportin for tRNA)
- SMCHD1 (structural maintenance of chromosomes flexible hinge domain containing 1)
- ITPRIPL2 (ITPRIP like 2)
- PRPF19 (pre-mRNA processing factor 19)
- EEF2 (eukaryotic translation elongation factor 2)
- TUBA1B (tubulin alpha 1b)
- NOL9 (nucleolar protein 9)
- TPI1 (triosephosphate isomerase 1)
- REXO1 (RNA exonuclease 1 homolog)
- ZNF324 (zinc finger protein 324)
- ANKRD26 (ankyrin repeat domain 26)
- THUMPD1 (THUMP domain 1 NAT10 acetyltransferase adaptor)
- DROSHA (drosha ribonuclease III)
- USP16 (ubiquitin specific peptidase 16)
- EXOC2 (exocyst complex component 2)
- RPN2 (ribophorin II)
- HDAC1 (histone deacetylase 1)
- PNMA2 (PNMA family member 2)
- XPO7 (exportin 7)
- MSL2 (MSL complex subunit 2)
- AGO2 (argonaute RISC catalytic component 2)
- NR2F6 (nuclear receptor subfamily 2 group F member 6)
- TOMM5 (translocase of outer mitochondrial membrane 5)
- CAMKV (CaM kinase like vesicle associated)
- EEF1A1 (eukaryotic translation elongation factor 1 alpha 1)
- ERP44 (endoplasmic reticulum protein 44)
- PTBP1 (polypyrimidine tract binding protein 1)
- CARS1 (cysteinyl-tRNA synthetase 1)
- MRPL28 (mitochondrial ribosomal protein L28)
- PCNA (proliferating cell nuclear antigen)
- HDGF (heparin binding growth factor)
- CLEC4D (C-type lectin domain family 4 member D)
- CNP (2',3'-cyclic nucleotide 3' phosphodiesterase)
- TRIM28 (tripartite motif containing 28)

Weak evidence from HITS-CLIP, PMID 19536157 (4):
MOGAT1 MRO SHROOM3 SLFN5

Weak evidence from HITS-CLIP, PMID 22473208 (137):
AFF4, ANKRA2, ARID3A, ASB3, ATM, AVL9, AZIN1, B4GALT1, BTBD1, BTBD7, C8orf76, CASP3, CDC37L1, CDC7, CEP350, CFDP1, CLCC1, CPEB4, CREG1, DBF4, DCTN4, DHX40, DYNLT3, EDC3, EED,
ENPP4, ENTPD1, EPB41, EPG5, FAM91A1, FANCL, FBXO45, FUCA1, GAB1, GCLC, GCSAM, GLCE, GOLGA1, GOLGA8B, GXYLT1, HIC2, IER5, IFNAR2, IKZF2, IL1A, IP6K3, IQCB1, IREB2, JADE3, JDP2,
JOSD1, KDM3A, KLF10, KLHDC10, KPNA6, LCP1, LHFPL2, LIN28B, LIN7C, LMBR1L, LPCAT1, LRRC8D, MARCHF6, MAST3, MIA3, MIB1, MIER3, MLXIP, MSANTD4, MTR, MYBL2, MZT1, NFAT5, NRBP1, OTUD4,
PAWR, PCDH10, PCGF5, PCMTD2, PER2, PHTF2, PIK3C2B, PLEKHO2, PLXNA1, PNMA1, PPARGC1B, PPP1R2, PPTC7, PREPL, PTAR1, RASGRP3, REV3L, RNF122, RNF135, RNF138, RNF220, RPA2, RUBCNL, S100PBP, SACS,
SAMTOR, SBF1, SETD3, SH3PXD2A, SLC35C1, SLC38A7, SOCS1, SOX12, SP4, SRSF7, STAU1, STRIP1, STX12, TAF4B, TANK, TAOK1, TBC1D10B, TENT4B, TPRG1L, TRAPPC14, TRIM23, TXNDC5, UBN1, UBXN4, USP37,
VAPA, VCF1, VPS41, WDFY2, ZBTB39, ZCRB1, ZFAND5, ZMYND8, ZNF200, ZNF507, ZNRF1, ZSCAN29

Weak evidence from HITS-CLIP, PMID 23313552 (5):
- ADAM9 (ADAM metallopeptidase domain 9)
- APLP2 (amyloid beta precursor like protein 2)
- CCDC71L (coiled-coil domain containing 71 like)
- CREM (cAMP responsive element modulator)
- PRKAR1A (protein kinase cAMP-dependent type I regulatory subunit alpha)

Weak evidence from HITS-CLIP, PMID 23824327 (6):
- MARCHF4 (membrane associated ring-CH-type finger 4)
- MED29 (mediator complex subunit 29)
- PLSCR1 (phospholipid scramblase 1)
- SEMA6A (semaphorin 6A)
- BAHD1 (bromo adjacent homology domain containing 1)
- SERPINC1 (serpin family C member 1)

Weak evidence from HITS-CLIP, PMID 27418678 (2):
- ACTC1 (actin alpha cardiac muscle 1)
- GPR75-ASB3 (GPR75-ASB3 readthrough)

Weak evidence from HITS-CLIP, PMID 28735896 (1):
DPY19L3

Weak evidence from Immunofluorescence, qRT-PCR, PMID 27591428 (1):
- PLIN2 (perilipin 2)

Weak evidence from PAR-CLIP, PMID 20371350 (14):
OPHN1 MYLIP PEG10 SCML2 CELSR3 BLTP3A NDUFA12 ADO MTF2 QRFPR ST3GAL5 FANCF CBX2 B4GALT5

Weak evidence from PAR-CLIP, PMID 21572407 (28):
SRPRA, LRRC8B, SLC35G2, LCOR, FOXN2, KBTBD6, LIFR, SIKE1, SAE1, GTF2E2, FRS2, SIX4, RAP1B, VPS33A, PGM3, PPP3CB, CD2AP, FOXG1, FAM8A1, DCUN1D1, RAB10, MFAP3, ZNF543, TBPL1, FOXA1,
SOBP, FYCO1, ZNF460

Weak evidence from PAR-CLIP, PMID 22012620 (6):
- CXCL11 (C-X-C motif chemokine ligand 11)
- DDAH1 (dimethylarginine dimethylaminohydrolase 1)
- FAM81B (family with sequence similarity 81 member B)
- HABP4 (hyaluronan binding protein 4)
- SERPINE1 (serpin family E member 1)
- SKIDA1 (SKI/DACH domain containing 1)

Weak evidence from PAR-CLIP, PMID 22100165 (8):
- CHST15 (carbohydrate sulfotransferase 15)
- N4BP2 (NEDD4 binding protein 2)
- NCOA3 (nuclear receptor coactivator 3)
- PGGT1B (protein geranylgeranyltransferase type I subunit beta)
- ROCK2 (Rho associated coiled-coil containing protein kinase 2)
- SEC61A2 (SEC61 translocon subunit alpha 2)
- TGFA (transforming growth factor alpha)
- TSPYL1 (TSPY like 1)

Weak evidence from PAR-CLIP, PMID 22291592 (3):
IFNE, MKRN3, SETD5

Weak evidence from PAR-CLIP, PMID 23446348 (4):
GIGYF1 PGPEP1 TFDP1 ZNF264

Weak evidence from PAR-CLIP, PMID 23592263 (24):
- ARPP19 (cAMP regulated phosphoprotein 19)
- SOCS3 (suppressor of cytokine signaling 3)
- SFXN1 (sideroflexin 1)
- VASH1 (vasohibin 1)
- CCNF (cyclin F)
- LYPLAL1 (lysophospholipase like 1)
- ALG9 (ALG9 alpha-1,2-mannosyltransferase)
- H6PD (hexose-6-phosphate dehydrogenase/glucose 1-dehydrogenase)
- NACC2 (NACC family member 2)
- ADPRHL1 (ADP-ribosylhydrolase like 1)
- FYTTD1 (forty-two-three domain containing 1)
- PPP2R1B (protein phosphatase 2 scaffold subunit Abeta)
- POLR3E (RNA polymerase III subunit E)
- KREMEN1 (kringle containing transmembrane protein 1)
- EML4 (EMAP like 4)
- HHIPL1 (HHIP like 1)
- MARCKSL1 (MARCKS like 1)
- AKIRIN1 (akirin 1)
- PPP1R15B (protein phosphatase 1 regulatory subunit 15B)
- ZDHHC20 (zDHHC palmitoyltransferase 20)
- LARP1 (La ribonucleoprotein 1, translational regulator)
- ZXDB (zinc finger X-linked duplicated B)
- SLC7A5 (solute carrier family 7 member 5)
- PHF13 (PHD finger protein 13)

Weak evidence from PAR-CLIP, PMID 24398324 (4):
- BAG4 (BAG cochaperone 4)
- CAND1 (cullin associated and neddylation dissociated 1)
- MTRNR2L10 (MT-RNR2 like 10 (pseudogene))
- PSMD7 (proteasome 26S subunit, non-ATPase 7)

Weak evidence from PAR-CLIP, PMID 26701625 (5):
- CELF1 (CUGBP Elav-like family member 1)
- JADE2 (jade family PHD finger 2)
- KCTD5 (potassium channel tetramerization domain containing 5)
- UBE2D3 (ubiquitin conjugating enzyme E2 D3)
- ZFP36L1 (ZFP36 like 1 zinc finger CCCH-type)

Weak evidence from PAR-CLIP, PMID 27292025 (3):
ZMPSTE24, RIF1, PLAGL2

Weak evidence from Proteomics, PMID 18668040 (289):
ABCB10, ACP2, ACSL4, AK2, ANXA1, AP2S1, AP3S1, APEH, ARF6, ARG1, ARPC5, ASCC3, ATL2, ATOX1, ATP6V1B2, ATP6V1C1, ATP8A2, ATXN10, BAX, BAZ1B, BCL2L1, BMS1, CAPN2, CAST, CAT,
CAVIN3, CCPG1, CD44, CDC123, CDC20, CDH2, CIAO2A, CIRBP, CNDP2, COPS7B, CORO1C, CPOX, CPSF1, CPSF3, CPSF4, CSNK1G1, CSNK1G2, CSNK1G3, CTNNB1, CTNND1, DAG1, DARS2, DDX10, DDX50, DERL1,
DHX33, DHX36, DHX8, DNAAF5, DNAJA1, DNAJA4, DNAJB1, DNAJB4, DNAJC2, DNAJC3, DSG2, DYNC1LI1, EFL1, EGFR, EIF1, EIF2B1, EIF2B4, ELOVL5, ERLIN1, ESRRA, EXOSC10, FAF2, FAHD1, FBN1, FDX1,
FNDC3B, FSCN1, FXR1, GABARAPL2, GATAD2B, GATC, GGCT, GLIPR1, GLRX, GLRX3, GMFB, GNA13, GNG2, GNG5, GPRC5A, GRPEL2, GTF2H1, GTF2H2, GTF2H2C, GTF3C4, H1-1, HECTD1, HINT3, HK1, HNRNPA1,
HNRNPA1L2, IFRD2, IGF1R, IKBIP, INTS11, INTS6, ITGA6, ITGB4, ITPRIP, JUP, KCNN4, KIDINS220, KIF11, KIF5B, KPNA1, KPNA4, KRT6B, KRT77, LARP4, LARP4B, LCLAT1, LDLR, LIG3, LSM1, LSM12,
LSS, MAK16, MAN1A2, MAN2B1, MAP1LC3B, MAP1LC3B2, MAP2K3, MAPK1, MARCHF5, ME3, MEAK7, MGST2, MLH1, MOSPD2, MPP2, MRE11, MRPS5, NAP1L1, NCKAP1, NDE1, NDEL1, NDFIP1, NDUFAF1, NDUFV3, NFU1,
NIFK, NIP7, NOL8, NOP14, NT5C1B, NXT1, OGDH, OGFOD1, OSBPL8, PABPC1, PAICS, PAIP1, PAK1IP1, PCNT, PDCD10, PDLIM7, PES1, PHB2, PHLDA2, PICALM, PKM, PLA2G4A, PLIN3, PNPO, POLR2B,
POLR2C, PPA1, PPID, PPOX, PPP1CC, PPP1R10, PPP1R12A, PPP2R2A, PPP2R5C, PRIM1, PRKAA1, PRMT1, PRP4K, PSME4, PTMS, PTP4A1, PYCR2, RAB14, RAB21, RAB34, RARS2, RBFOX1, RBFOX2, RBM34, RBM5,
RBMS3, REEP5, RETSAT, REXO4, RFT1, RHOB, RHOF, RND3, RPP14, RPP40, RPRD1A, RPRD1B, RRM2, RRP15, SAMD9, SAMHD1, SARS1, SCAF1, SCD, SCYL1, SDCBP, SEC11A, SEC24A, SEC24B, SELENOI,
SERPINB5, SERPINE2, SF3B3, SH3GL1, SLC12A2, SLC33A1, SLC38A5, SMARCA1, SMN1, SMN2, SNX3, SOD2, SON, SPCS3, STUB1, STX16, SUCLA2, TAPBP, TBC1D4, TELO2, TGFBI, TGM2, THBS1, TIAL1, TICAM2,
TIMM10, TIMM17A, TIMM8A, TIMM9, TM9SF1, TMED1, TMED5, TMEM192, TNPO3, TOM1, TPBG, TRIO, TRIP12, TRRAP, TUBB3, UBE2H, UBL3, UFM1, UGDH, UHRF2, URM1, USE1, USP5, UTP11, UTP15,
UTP6, VAMP3, VPS35L, VWA8, WDR12, WDR74, WDR75, XPO1, YBX3, YRDC, YWHAE, YWHAZ, ZFPL1, ZNF638

Weak evidence from pSILAC, PMID 18668040 (2):
KRT85, TWF1

Weak evidence from pSILAC, Proteomics, PMID 18668040 (5):
LTN1, NCEH1, RRP36, SEC11C, TMED7

Weak evidence from pSILAC, Proteomics;Other, PMID 18668040 (89):
ADPGK ANPEP AP2A1 ATP2A2 ATRX C1D C5orf15 CBFB CDCP1 CEP72 CHD1 CNOT9 CNPY4 CPNE8 CTSL DOCK7 DPY19L1 ELMOD2 FRG1 FXR2 G3BP1 GALNT1 GALNT7 GNAI2 GPD2
HNRNPM IDH1 IFRD1 ITGA2 JUN LIMCH1 LMNB2 LRRC8C LRRFIP1 MAT2A MET MLLT11 MPDU1 MTX3 MYO10 NAPG NHERF2 NPR3 NT5C3A NUCB1 NUCLEOLIN NUFIP2 P4HA2 PAFAH1B2 PBRM1
PEX11B PGM1 POGLUT3 PPP3CA PPP3R1 PRPF40A PTGFRN PTPA PTPRK PTRH1 RAB27B RAD23B RBMS1 SEC23A SEC62 SLC12A4 SLC38A1 SLC38A2 SLC4A10 SLC4A7 SLC7A11 STMN1 STRN STX7 SYPL1
TBCB THEM4 TMCO1 TMED10 TMED2 TMED3 TMEM41B TMEM59 TMEM87A TNFAIP2 TNFRSF10B UAP1 WDR82 WNT5A

Weak evidence from qRT-PCR, PMID 26472042 (1):
- BNIP3L (BCL2 interacting protein 3 like)

microRNA: hsa-miR-30a-5p
